Organism: Bacillus subtilis 168
Source: SubtiWiki

Genes in order:
1. plsY (BSU_18070): acylphosphate:glycerol-phosphate acyltransferase
2. yneR

Operon: plsY to yneR operon
